Automatic matches of the figure's words to Homo sapiens gene names (unchecked): KITLG, NUDT1, SULT2A1, ZAP70, HAND1, CXCL9

Caption: The Snf3/Rgt2 signaling pathway. Transcription of hexose transporter genes (HXT) is repressed by Rgt1 in the absence of glucose; in contrast, Mig1 represses transcription of its target genes in the presence of glucose and cross-regulates the Snf3/Rgt2 pathway as shown. Relief from the repressor function of Rgt1 occurs via glucose signaling of the Snf3/Rgt2 sensors, which stimulate phosphorylation of Mth1 and Std1 by Yck kinases; the C-terminal tails of Snf3 and Rgt2 also appear to facilitate this event by interacting with both the kinases and their substrates. The Yck polypeptides are tethered to the plasma membrane via palmitate (red squiggles). Yck-phosphorylated Mth1 and Std1 are subjected to SCFGrr1-mediated ubiquitination and degradation by the proteasome. This releases Rgt1 from its upstream DNA binding sites and results in derepression of downstream HXT target genes. Removal of Mth1 and Std1 converts Rgt1 into a transcriptional activator that may stimulate HXT expression in the absence of specific DNA binding activity.
Paper: Glucose Signaling in Saccharomyces cerevisiae. George M. Santangelo. Microbiol Mol Biol Rev. 2006 Mar;70(1):253-282. PMC1393250, F4
Pathway figure: The Snf3/Rgt2 signaling pathway
